Regulog: MtlR - Staphylococcaceae
Species: Staphylococcaceae
Database: RegPrecise 3
Biological process: Mannitol utilization
Effector: MtlA, mannitol-specific enzyme IICB PTS component; HPr, phosphocarrier protein
Regulator family: BglG
Regulator type: Transcription factor
Regulation mode: activator
Genomes: Staphylococcus aureus subsp. aureus N315 (4 genes); Staphylococcus haemolyticus JCSC1435 (4 genes); Staphylococcus saprophyticus subsp. saprophyticus ATCC 15305 (4 genes); Staphylococcus carnosus subsp. carnosus TM300 (4 genes); Staphylococcus capitis SK14 (4 genes)
Most common sites: TTGTCACATTTATTTTGACAA, TTGTCACAATTACTGTGACAA, TTGTCAAAGATACTGTGACAA, ATGGCAACAATTCAGTGACAA, TTGTCACAAATATCATGACAA

Regulated gene orthologs, most conserved first:
- mtlF (mannitol specific PTS system, IIBC component): 5 of 5 genomes (SA1960, SH0235, SSP0728, Sca_1658, STACA0001_0858)
- mtlR (transcriptional activator of mannitol operon, BglG family): 5 of 5 genomes (SA1961, SH0234, SSP0727, Sca_1659, STACA0001_0859)
- mtlA (mannitol specific PTS system, IIA component): 5 of 5 genomes (SA1962, SH0233, SSP0726, Sca_1660, STACA0001_0860)
- mtlD (mannitol-1-phosphate 5-dehydrogenase): 5 of 5 genomes (SA1963, SH0232, SSP0725, Sca_1661, STACA0001_0861)
